Regulation of phenotypic transitions in the fungal pathogen Candida albicans
Regulation of phenotypic transitions in the fungal pathogen Candida albicans. Guanghua Huang. Virulence. 2012 May 1;3(3):251-261. PMC3442837, F1

Figure 1. Regulation of filamentous growth in C. albicans by multiple environmental cues and signal transduction pathways. The external inducers may function on the cell surface receptors or enter into the cell and directly bind the filamentous growth regulators. The transcription factors Flo8, Efg1 and Cph1 play a central role in the regulation of phenotypic transitions. Multiple signaling pathways converge on the three regulators. The cAMP/PKA pathway and its downstream regulators Flo8 and Efg1 can also play a negative role in filamentous development under embedded growth conditions. The general transcriptional repressor Tup1 is recruited by DNA-binding proteins Nrg1 and Rfg1 and targets on the promoters of hypha-specific genes.

Possible Homo sapiens genes, matched automatically to the figure's text: CDC42, TPK1, NRG1
